Target: hsa-miR-212-5p
Organism: Homo sapiens
Identifier: MIMAT0022695

Regulation collected from pathway and interaction resources:
1. CREB1 (Cyclic AMP-responsive element-binding protein 1) induces transcription of hsa-miR-212-5p [TransmiR; PMID 21059906, 21892154, 25617893]
2. AHR (Aryl hydrocarbon receptor) induces transcription of hsa-miR-212-5p [TransmiR; PMID 25617893, 26377202]
3. EGR1 (Early growth response protein 1) regulates transcription of hsa-miR-212-5p [TransmiR; PMID 20811575]
4. GNRH1 (Progonadoliberin-1) induces transcription of hsa-miR-212-5p [TransmiR; PMID 21372146]
5. RELA (Transcription factor p65) induces transcription of hsa-miR-212-5p [TransmiR; PMID 25601191]
6. REST (RE1-silencing transcription factor) regulates transcription of hsa-miR-212-5p [TransmiR; PMID 24728992]